Metabolic potential of the imperfect denitrifier Candidatus Desulfobacillus denitrificans in an anammox bioreactor
Metabolic potential of the imperfect denitrifier Candidatus Desulfobacillus denitrificans in an anammox bioreactor. Takashi Okubo, et al. Microbiologyopen. 2021 Aug;10(4):e1227. PMC8402940, F3

Aerobic pathway for benzoate degradation. Values in parentheses represent RPKM ratios
